Cxcl5: innate immunity interactions
Curated in InnateDB. Organism: Mus musculus.

- Cleavage reaction involving Cxcl5 and MMP12 (protein cleavage; MMP12 as enzyme, Cxcl5 as enzyme target). protease assay, PMID 18660381
- Cleavage reaction involving MMP1 and Cxcl5 (protein cleavage; MMP1 as enzyme, Cxcl5 as enzyme target). protease assay, PMID 17375198
- Cleavage reaction involving MMP13 and Cxcl5 (protein cleavage; MMP13 as enzyme, Cxcl5 as enzyme target). protease assay, PMID 17375198
- Cleavage reaction involving MMP8 and Cxcl5 (protein cleavage; MMP8 as enzyme, Cxcl5 as enzyme target). protease assay, PMID 17375198
- Cleavage reaction involving MMP9 and Cxcl5 (protein cleavage; MMP9 as enzyme, Cxcl5 as enzyme target). protease assay, PMID 17375198
- Cleavage reaction involving Mmp12 and Cxcl5 (protein cleavage; Mmp12 as enzyme, Cxcl5 as enzyme target). protease assay, PMID 18660381